Ortholog: guanine nucleotide-binding protein G(o) subunit alpha
KEGG ortholog K04534
Symbol: GNAO, G-ALPHA-O

[Pathways]
  Rap1 signaling pathway (map04015)
  Hormone signaling (map04081)
  Neuroactive ligand signaling (map04082)
  Axon regeneration (map04361)
  Circadian entrainment (map04713)
  Retrograde endocannabinoid signaling (map04723)
  Glutamatergic synapse (map04724)
  Cholinergic synapse (map04725)
  Serotonergic synapse (map04726)
  GABAergic synapse (map04727)
  Dopaminergic synapse (map04728)
  Long-term depression (map04730)
  map04900 (map04900)
  Estrogen signaling pathway (map04915)
  Melanogenesis (map04916)
  Oxytocin signaling pathway (map04921)
  Relaxin signaling pathway (map04926)
  Morphine addiction (map05032)
  Alcoholism (map05034)
  Chagas disease (map05142)
  Toxoplasmosis (map05145)
  Human cytomegalovirus infection (map05163)
  Human immunodeficiency virus 1 infection (map05170)

[Diseases]
  Early infantile epileptic encephalopathy (H00606)

[Functional classification]
  KEGG Orthology (KO) > Brite Hierarchies > Protein families: signaling and cellular processes > Exosome
  KEGG Orthology (KO) > Brite Hierarchies > Protein families: signaling and cellular processes > GTP-binding proteins
  Exosome > Exosomal proteins > Exosomal proteins of other body fluids (saliva and urine)
  GTP-binding proteins > Heterotrimeric G-proteins > Alpha Subunits > Alpha type 1 (Gi/o) [OT]

[Genes in model organisms]
  Homo sapiens (human): GNAO1
  Mus musculus (house mouse): Gnao1
  Drosophila melanogaster (fruit fly): Galphao
  Caenorhabditis elegans (nematode): goa-1, gpa-3, gpa-2, gpa-15, gpa-7, gpa-1
  Rattus norvegicus (rat): Gnao1
  Danio rerio (zebrafish): gnao1a, gnao1b

[References]
  Tsukamoto T et al. Structure of the human gene and two rat cDNAs encoding the alpha chain of GTP-binding regulatory protein Go: two different mRNAs are generated by alternative splicing. Proc Natl Acad Sci U S A 88:2974-8 (1991) PMID:1901650
